Measured equilibrium constants and enthalpies of enzyme-catalysed reactions
erythrulose 1-phosphate(aq) = formaldehyde(aq) + glycerone phosphate(aq)
  Charlampous F.C.; J. Biol. Chem.; 211 249 (1954). Method: radioactivity. Buffer: NH4OH.
  - K' 0.00043, T 301.15 K, pH 7.4, rating B

Thermodynamics of the reactions of ketotetraose-phosphate aldolase (EC 4.1.2.2), NIST TECRDB.